MNXR123834: RXNQT-4323.c

Reaction: (Z)-1-(L-cystein-S-yl)-N-hydroxy-omega-(methylsulfanyl)nonan-1-imine (MNXM12914) + H2O (WATER) = pyruvate (MNXM23) + NH4(+) (MNXM729302) + 9-[(methylthio)nonyl]thiohydroximic acid (MNXM8227)
Mass and charge balanced.
Compounds:
- (Z)-1-(L-cystein-S-yl)-N-hydroxy-omega-(methylsulfanyl)nonan-1-imine (MNXM12914; metacycM:CPDQT-410), C13H26N2O3S2, charge 0, SMILES CSCCCCCCCC/C(=N/O)SCC([NH3+])C(=O)[O-]
- H2O (WATER; mnx:WATER), H2O, charge 0, SMILES [H]O[H]
- pyruvate (MNXM23; chebi:15361), C3H3O3, charge -1, SMILES CC(=O)C(=O)[O-]
- NH4(+) (MNXM729302; chebi:28938), H4N, charge 1, SMILES [H][N+]([H])([H])[H]
- 9-[(methylthio)nonyl]thiohydroximic acid (MNXM8227; chebi:133389), C10H21NOS2, charge 0, SMILES CSCCCCCCCCC(S)=NO
EC numbers: 4.4.1.-; 4.4.1.13 (cysteine-S-conjugate beta-lyase)

The same reaction in each source database:
- MetaCyc RXNQT-4323: (Z)-1-(L-cystein-S-yl)-N-hydroxy-omega-(methylsulfanyl)nonan-1-imine + H2O => (Z)-omega-(methylsulfanyl)nonyl-thiohydroximate + pyruvate + ammonium
- ModelSEED rxn27045 (RXNQT-4323.c): H2O + S-9-methylthiononylhydroximoyl-L-cysteine = NH3 + Pyruvate + H+ + 9-methylthiononylhydroximate
- ModelSEED rxn41152: H2O + S-9-methylthiononylhydroximoyl-L-cysteine = Pyruvate + H+ + NH4+ + 9-methylthiononylhydroximate
